A biochemical reaction

[Equation]
tRNA uridine + [Enzyme]-S-sulfanylcysteine + ATP <=> tRNA containing 2-thiouridine + [Enzyme]-cysteine + AMP + Diphosphate

[Compounds]
- ATP (C00002, C10H16N5O13P3)
- Diphosphate (C00013, H4P2O7)
- AMP (C00020, C10H14N5O7P)
- tRNA uridine (C00868, C9H13N2O9P(C5H8O6PR)n(C5H8O6PR)n)
- [Enzyme]-cysteine (C15811, C4H6N2O2SR2)
- [Enzyme]-S-sulfanylcysteine (C15812, C4H6N2O2S2R2)
- tRNA containing 2-thiouridine (C17322, C9H13N2O8PS(C5H8O6PR)n(C5H8O6PR)n)

[Substrate-product pairs]
- [Enzyme]-cysteine / [Enzyme]-S-sulfanylcysteine (RC02313)
- tRNA uridine / tRNA containing 2-thiouridine (RC02315)

Name of this reaction: [enzyme]-S-sulfanylcysteine:tRNA-uridine sulfurtransferase (ATP-hydrolysing)
KEGG reaction R08700

[Enzymes]
- tRNA-uridine 2-sulfurtransferase (EC 2.8.1.13)

[Orthologs]
- tRNA-uridine 2-sulfurtransferase (mnmA, trmU, K00566): human TRMU; E. coli mnmA

[Comment]
- multi-step reaction
- incomplete reaction (donor is unidentified in vivo, dithiothreitol in vitro)

[References]
- Kambampati R and Lauhon CT. MnmA and IscS are required for in vitro 2-thiouridine biosynthesis in Escherichia coli. Biochemistry 42:1109-17 (2003) PMID:12549933
